SBML model, repository sybila/biodivine-boolean-models: source.multivalued

Astigarraga et al., 2007 A MAPK docking site is critical for downregulation of Capicua by Torso and EGFR RTK signaling. EMBO J 26(3):668-77 doi: 10.1038/sj.emboj.7601532 pubmed: 17255944
Atkey et al., 2006 Capicua regulates follicle cell fate in the Drosophila ovary through repression of mirror. Development 133: 2115–2123. doi:10.1242/dev.02369.
Boisclair Lachance et al., 2009. Graded Egfr activity patterns the Drosophila eggshell independently of autocrine feedback Development 136, 2893-2902. pubmed:19641015 doi: 10.1242/dev.036103
Chang et al., 2003 The hierarchical relationship among the spitz/Egfr signaling genes in cell fate determination in the Drosophila ventral neuroectoderm. Mol Cells. 15(2):186-93. pubmed:12803481
Deng and Bownes, 1997 Two signalling pathways specify localised expression of the Broad-Complex in Drosophila eggshell patterning and morphogenesis. Development 124(22):4639-47 pubmed:9409680
Fuchs et al., 2012 Transcriptional interpretation of the EGF receptor signaling gradient. Proc Natl Acad Sci USA 109: 1572–1577. doi:10.1073/pnas.1115190109.
Guichet et al., 2001 Stable anterior anchoring of the oocyte nucleus is required to establish dorsoventral polarity of the Drosophila egg. Dev. Biol 237(1):93-106) pubmed:11518508
Hsu et al., 1996 The transcription factor CF2 is a mediator of EGF-R-activated dorsoventral patterning in Drosophila oogenesis Genes Dev. 10(11):1411-21 pubmed:8647437
Jordan et al., 2000 The homeobox gene mirror links EGF signalling to embryonic dorso-ventral axis formation through notch activation. Nat Genet 24: 429–433. doi:10.1038/74294.
Jordan et al., 2005 Genome wide analysis of transcript levels after perturbation of the EGFR pathway in the Drosophila ovary. Dev. Dyn 232(3):709-24 pubmed:15704171
Lee et al., 2001 Regulated intracellular ligand transport and proteolysis control EGF signal activation in Drosophila. Cell 107(2):161-71 pubmed:11672524
Mantrova and Hsu, 1998 Down-regulation of transcription factor CF2 by Drosophila Ras/MAP kinase signaling in oogenesis: cytoplasmic retention and degradation. Genes Dev. 12(8): 1166-1175. pubmed:9553046
Morimoto, et al., 1996 Pointed, an ETS domain transcription factor, negatively regulates the EGF receptor pathway in Drosophila oogenesis. Development 122:3745-3754. http://www.ncbi.nlm.nih.gov/pubmed/9012496
Nakamura et al., 2003 Species-specific activation of EGF receptor signaling underlies evolutionary diversity in the dorsal appendage number of the genus Drosophila eggshells. Mech Dev 120: 897–907. doi:10.1016/S0925-4773(03)00164-3.
Peri et al., 1999 Local Gurken signaling and dynamic MAPK activation during Drosophila oogenesis. Mech. Dev. 81(1-2):75-88 pubmed: 10330486
Peri and Roth, 2000 Combined activities of Gurken and decapentaplegic specify dorsal chorion structures of the Drosophila egg. Development 127(4):841-50 pubmed:10648242
Queenan et al., 1997 Ectopic activation of torpedo/Egfr, a Drosophila receptor tyrosine kinase, dorsalizes both the eggshell and the embryo. Development 124: 3871–3880.
Roch et al., 2002 EGFR signalling inhibits Capicua-dependent repression during specification of ıt Drosophila wing veins. Development 129: 993–1002.
Rutledge, B. J., Zhang, K., Bier, E., Jan, Y. N., and Perrimon, N. (1992). The Drosophila spitz gene encodes a putative EGF-like growth factor involved in dorsal=ventral axis formation and neurogenesis. Genes Dev. 6, 1503-1517.
Shravage et al., 2007 The role of Dpp and its inhibitors during eggshell patterning in Drosophila. Development 134: 2261–2271. doi:10.1242/dev.02856.
Urban et al., 2001 Drosophila rhomboid-1 defines a family of putative intramembrane serine proteases. Cell 107(2):173-82 pubmed:11672525
Ward and Berg, 2005 Juxtaposition between two cell types is necessary for dorsal appendage tube formation. Mech Dev 122: 241–255. doi:10.1016/j.mod.2004.10.006.
Ward et al., 2006 Border of Notch activity establishes a boundary between the two dorsal appendage tube cell types. Dev. Biol 297(2)461-70 pubmed:16828735
Wasserman and Freeman, 1998 An Autoregulatory Cascade of EGF Receptor Signaling Patterns the Drosophila Egg Cell 95(3):355-364 doi:10.1016/S0092-8674(00)81767-5 pubmed:9814706
Yakoby et al., 2008b Drosophila eggshell is patterned by sequential action of feedforward and feedback loops Development 135, 343-351. doi: 10.1242/dev.008920
Zartman et al., 2009 Feedback control of the EGFR signaling gradient: superposition of domain-splitting events in Drosophila oogenesis. Development 136(17):2903-11 pubmed:19641013
Zhao et al., 2000b Expression of fringe is down regulated by Gurken/Epidermal Growth Factor Receptor signalling and is required for the morphogenesis of ovarian follicle cells. J Cell Sci 113 Pt 21: 3781–3794.


Species
- Dpp: levels 0-1; fixed. Decapentaplegic is a TGF-β superfamily member, secreted from the stretched FCs that overlay the nurse cells, and from stage 10 onwards in the centripetally migrating follicle cells (Twombly et al., 1996). Signals to the follicular epithelium through the receptor Tkv. At stage 10, Dpp/Tkv activity can be detected in a narrow band along the anterior border of the follicular epithelium, slightly larger at the dorsal side (Deng and Bownes, 1997; Yakoby et al., 2008b).
- Grk: levels 0-3; fixed. Gurken is a TGF-α like protein secreted by the oocyte. Accumulates around the oocyte nucleus in the dorsal-anterior corner from stage 8 (Neuman-Silberberg and Schupbach, 1994; Neuman-Silberberg and Schupbach, 1996). Signals to the overlying follicular epithelium until the formation of the vitelline membrane at stage 10B (Wasserman and Freeman, 1998).
- Br_adj: levels 0-1; fixed. Denotes Br expression in neighboring cells.
- Aos_ext: levels 0-2; fixed. Denotes Aos expression in neighboring cells.
- Rho_ext: levels 0-2; fixed. Denotes Rho expression in neighboring cells.
- dpERK: levels 0-2. Activation of the EGF pathway may be visualized directly through dpERK activation, starting from a midline-centered pattern, which expands to encompass a larger part of the dorsal-anterior domain, before regressing to a spectacle-like pattern and finally to the L-shape pattern characteristic of the floor domain (Wasserman and Freeman, 1998; Peri et al., 1999; Nakamura and Matsuno, 2003; Zartman et al., 2009).
- Mirr: levels 0-1. Transcription factor Mirror. Mirr is activated in a large dorsal-anterior patch of the epithelium by low levels of EGFR activity (Jordan et al., 2000; Zhao et al., 2000a; Shravage et al., 2007).
- Pnt: levels 0-1. Transcription factor Pointed. At stage 10A, it is expressed along the dorsal midline, and in the roof region at stages 10B-11 (Morimoto et al., 1996; Yakoby et al., 2008a).
- Rho: levels 0-2. Rho expression pattern seems to correlate with EGFR activity as it evolves from the whole dorsal-anterior region in early stages to the characteristic one-cell wide floor region, adjacent to the roof, in late stages (Ruohola-Baker et al., 1993; Neuman-Silberberg and Schupbach, 1994; Hsu et al., 1996; Queenan et al., 1997). Rhomboid activates Spitz, which is then secreted (Urban et al., 2001, Lee et al., 2001).
- Aos: levels 0-1. Argos expression begins around stage 10A in the dorsal centripetal follicle cells, before extending to the dorsal midline. The patch splits around stage 11-12 into a pattern reminiscent of the late pattern of Rho (Queenan et al., 1997; Wasserman and Freeman, 1998; Peri et al., 1999; Nakamura and Matsuno, 2003).
- Br: levels 0-1. Broad-Complex (Br-C), is a transcription factor. It is a key marker of the roof region, expressed in two large patches of cells on each side of the dorsal midline (Deng and Bownes, 1997; Tzolovsky et al., 1999; Dequier et al., 2001; Ward and Berg, 2005; Chen and Schupbach, 2006; Yakoby et al., 2008a; Boisclair Lachance et al., 2009; Zartman et al., 2009). Broad mRNA is initially present at low levels everywhere, then repressed in an antero-dorsal T-shaped domain, before increasing in the roof domains and finally decreasing everywhere else. Br expression is controlled by two promoters (Fuchs et
- S: levels 0-2. S combines the values of Rho and Rho ext, to account for Spitz signalling.
- X: levels 0-1. Hypothetical mechanism. EGFR activity seems to be enhanced in cells in contact with the roof region ("spectacles-shaped" pattern in Peri et al., 1999, Nakamura et al., 2003, Zartman et al., 2009). Br is taken as a marker of the roof. Moreover, Rho is expressed along the high-Notch side of a high/low Notch border; ectopic rho expression may be induced by ectopic high/low Notch barriers generated by Notch- clones (Ward et al., 2006).
- A: levels 0-1. A combines the values of Aos and Aos ext.
- earlyGrk: levels 0-1; fixed. Gurken is a TGF-α like protein secreted by the oocyte. in early stages, it is located in the posterior pole (Neuman-Silberberg and Schupbach, 1994; Neuman-Silberberg and Schupbach, 1996)
- Mid: levels 0-1. Midline expression marks the posterior domain of the follicular epithelium (Fregoso Lomas et al., 2013)
- earlyDpp: levels 0-1; fixed. dpp expression is first detectable at the end of stage 8 in approximately 20 to 30 somatic follicle cells at the anterior tip of the egg chamber (Twombly et al., 1996). Moreover, there is evidence that BMP pathway is active in early (stege 6) egg chambers (Chen and Schupbach, 2006).

Logical rules
- dpERK: level 1 if Grk = 0 and S = 1 and X = 0 and A = 0 or Grk = 0 and S = 1 and X = 1 or Grk = 1 and S = 0 and X = 1 or Grk = 1 and S = 1 and X = 0 or Grk = 1 and S = 2 and X = 0 and A = 1 or Grk = 2 and S <= 1 and X = 0 or Grk = 2 and S = 2 and X = 0 and A = 1; level 2 if Grk = 0 and S = 2 and X = 0 and A = 0 or Grk = 0 and S = 2 and X = 1 or Grk = 1 and S = 1 and X = 1 or Grk = 1 and S = 2 and X = 0 and A = 0 or Grk = 1 and S = 2 and X = 1 or Grk = 2 and S <= 1 and X = 1 or Grk = 2 and S = 2 and X = 0 and A = 0 or Grk = 2 and S = 2 and X = 1 or Grk = 3; otherwise 0
   inputs: Grk (activates), S (activates), X (activates), A (inhibits)
- Mirr: level 1 if dpERK >= 1 and Mid = 0; otherwise 0
   inputs: dpERK (activates), Mid (inhibits)
- Pnt: level 1 if dpERK = 2; otherwise 0
   inputs: dpERK (activates)
- Rho: level 1 if dpERK = 1 and Mirr = 1 and Br = 0; level 2 if dpERK = 2 and Mirr = 1 and Br = 0; otherwise 0
   inputs: dpERK (activates), Mirr (activates), Br (inhibits)
- Aos: level 1 if dpERK >= 1 and Pnt = 1 and Mid = 0; otherwise 0
   inputs: dpERK (activates), Pnt (activates), Mid (inhibits)
- Br: level 1 if Dpp = 0 and Mirr = 0 and Pnt = 0 and Br = 1 or Dpp = 0 and Mirr = 1 and Pnt = 0; otherwise 0
   inputs: Dpp (inhibits), Mirr (activates), Pnt (inhibits), Br (activates)
- S: level 1 if Rho_ext = 0 and Rho = 1 or Rho_ext = 1 and Rho <= 1; level 2 if Rho_ext = 0 and Rho = 2 or Rho_ext = 1 and Rho = 2 or Rho_ext = 2; otherwise 0
   inputs: Rho_ext (activates), Rho (activates)
- X: level 1 if Br_adj = 1 and Br = 0; otherwise 0
   inputs: Br_adj (activates), Br (inhibits)
- A: level 1 if Aos_ext = 1 and Aos = 1 or Aos_ext = 2; otherwise 0
   inputs: Aos_ext (activates), Aos (activates)
- Mid: level 1 if earlyGrk = 0 and Mid = 1 or earlyGrk = 1 and Mid = 0 and earlyDpp = 0 or earlyGrk = 1 and Mid = 1; otherwise 0
   inputs: earlyGrk (activates), Mid (activates), earlyDpp (inhibits)